A drug

[Properties]
- Formula: C10H21N3O. C6H8O7
- Exact mass: 391.1955
- Mol weight: 391.42

[Efficacy]
- Anthelmintic

This drug is Diethylcarbamazine citrate (JP19/USP).
KEGG drug D00803
Also called: Hetrazan (TN)

[Classification]
- Anatomical Therapeutic Chemical (ATC) classification > P ANTIPARASITIC PRODUCTS, INSECTICIDES AND REPELLENTS > P02 ANTHELMINTICS > P02C ANTINEMATODAL AGENTS > P02CB Piperazine and derivatives > P02CB02 Diethylcarbamazine
- Therapeutic category of drugs in Japan > 6  Agents against pathologic organisms and parasites > 64  Parasitics (systemic) > 642  Anthelmintics > 6428  Piperazines
- Antimicrobials > Antiparasitics > Antinematodal agents > Piperazine and derivatives
- Drugs listed in the Japanese Pharmacopoeia > Chemicals

[Comment]
- Piperazine derivative
- Therapeutic category: 6428
- ATC code: P02CB02
- Chemical structure group: DG01024
- Product (DG01024): D00803<JP>

[Cross-references]
- CAS: 1642-54-2
- PubChem: 7847868
- ChEBI: 4528
- LigandBox: D00803
- J-GLOBAL: J237.545A
